Relations of Homo sapiens RGS2 in INOH, through Pathway Commons
Pathway Commons derived these pairs by rule from the database's reactions. Any PMIDs belong to those reactions, and may not test the pair. Where INOH names a whole class, such as kinases, every member is listed, tested or not.

RGS2 is in a complex with GNAI1 [PMID 14762218]; GNAI2 [PMID 14762218]; GNAQ [PMID 14762218]; GNAS [PMID 14762218].